lit (ZFIN:ZDB-GENE-070117-2173)
Organism: Danio rerio
Type: Gene Ontology causal activity model

Annotated activities:
- ZDB-GENE-070117-2173 acts causally upstream of or within otic vesicle morphogenesis [PMID 9007247]